Organism: Homo sapiens

Receptors in cell-cell communication lists:
1. FZD5+LRP6: listed by CellCall (via LIANA), CellChatDB (via LIANA), CellChatDB v2, Cellinker (via LIANA), ICELLNET v2, LIANA consensus, OmniPath ligrecextra; WNT signalling; secreted signaling; KEGG: hsa04310; Wnt pathway; PMID 23209147, 28733458
2. FZD8+LRP6: listed by CellCall (via LIANA), CellChatDB (via LIANA), CellChatDB v2, Cellinker (via LIANA), ICELLNET v2, LIANA consensus, OmniPath ligrecextra; WNT signalling; secreted signaling; KEGG: hsa04310; Wnt pathway; PMID 23209147, 28733458
3. FZD1+LRP6: listed by CellCall (via LIANA), CellChatDB (via LIANA), CellChatDB v2, Cellinker (via LIANA), LIANA consensus, OmniPath ligrecextra; WNT signalling; secreted signaling; KEGG: hsa04310; PMID 23209147
4. FZD10+LRP6: listed by CellCall (via LIANA), CellChatDB (via LIANA), CellChatDB v2, Cellinker (via LIANA), LIANA consensus, OmniPath ligrecextra; WNT signalling; secreted signaling; KEGG: hsa04310; PMID 23209147
5. FZD2+LRP6: listed by CellCall (via LIANA), CellChatDB (via LIANA), CellChatDB v2, Cellinker (via LIANA), LIANA consensus, OmniPath ligrecextra; WNT signalling; secreted signaling; KEGG: hsa04310; PMID 23209147
6. FZD3+LRP6: listed by CellCall (via LIANA), CellChatDB (via LIANA), CellChatDB v2, Cellinker (via LIANA), LIANA consensus, OmniPath ligrecextra; WNT signalling; secreted signaling; KEGG: hsa04310; PMID 23209147
7. FZD4+LRP6: listed by CellCall (via LIANA), CellChatDB (via LIANA), CellChatDB v2, Cellinker (via LIANA), LIANA consensus, OmniPath ligrecextra; WNT signalling; secreted signaling; KEGG: hsa04310; PMID 23209147
8. FZD5+LRP5: listed by CellCall (via LIANA), CellChatDB (via LIANA), CellChatDB v2, ICELLNET v2, LIANA consensus, OmniPath ligrecextra; WNT signalling; secreted signaling; KEGG: hsa04310; Wnt pathway; PMID 23209147, 28733458
9. FZD6+LRP6: listed by CellCall (via LIANA), CellChatDB (via LIANA), CellChatDB v2, Cellinker (via LIANA), LIANA consensus, OmniPath ligrecextra; WNT signalling; secreted signaling; KEGG: hsa04310; PMID 23209147
10. FZD7+LRP6: listed by CellCall (via LIANA), CellChatDB (via LIANA), CellChatDB v2, Cellinker (via LIANA), LIANA consensus, OmniPath ligrecextra; WNT signalling; secreted signaling; KEGG: hsa04310; PMID 23209147
11. FZD8+LRP5: listed by CellCall (via LIANA), CellChatDB (via LIANA), CellChatDB v2, ICELLNET v2, LIANA consensus, OmniPath ligrecextra; WNT signalling; secreted signaling; KEGG: hsa04310; Wnt pathway; PMID 23209147, 28733458
12. FZD9+LRP6: listed by CellCall (via LIANA), CellChatDB (via LIANA), CellChatDB v2, Cellinker (via LIANA), LIANA consensus, OmniPath ligrecextra; WNT signalling; secreted signaling; KEGG: hsa04310; PMID 23209147
13. LRP5 (Low-density lipoprotein receptor-related protein 5): listed by CellCall (via LIANA), CellTalkDB, LRdb, NicheNet v1, NicheNet v2, OmniPath ligrecextra; predicted; PMID 32196115
14. FZD1+LRP5: listed by CellCall (via LIANA), CellChatDB (via LIANA), CellChatDB v2, LIANA consensus, OmniPath ligrecextra; WNT signalling; secreted signaling; KEGG: hsa04310; PMID 23209147
15. FZD10+LRP5: listed by CellCall (via LIANA), CellChatDB (via LIANA), CellChatDB v2, LIANA consensus, OmniPath ligrecextra; WNT signalling; secreted signaling; KEGG: hsa04310; PMID 23209147
16. FZD2+LRP5: listed by CellCall (via LIANA), CellChatDB (via LIANA), CellChatDB v2, LIANA consensus, OmniPath ligrecextra; WNT signalling; secreted signaling; KEGG: hsa04310; PMID 23209147
17. FZD3+LRP5: listed by CellCall (via LIANA), CellChatDB (via LIANA), CellChatDB v2, LIANA consensus, OmniPath ligrecextra; WNT signalling; secreted signaling; KEGG: hsa04310; PMID 23209147
18. FZD4+LRP5: listed by CellCall (via LIANA), CellChatDB (via LIANA), CellChatDB v2, LIANA consensus, OmniPath ligrecextra; WNT signalling; secreted signaling; KEGG: hsa04310; PMID 23209147
19. FZD6+LRP5: listed by CellCall (via LIANA), CellChatDB (via LIANA), CellChatDB v2, LIANA consensus, OmniPath ligrecextra; WNT signalling; secreted signaling; KEGG: hsa04310; PMID 23209147
20. FZD7+LRP5: listed by CellCall (via LIANA), CellChatDB (via LIANA), CellChatDB v2, LIANA consensus, OmniPath ligrecextra; WNT signalling; secreted signaling; KEGG: hsa04310; PMID 23209147
21. FZD9+LRP5: listed by CellCall (via LIANA), CellChatDB (via LIANA), CellChatDB v2, LIANA consensus, OmniPath ligrecextra; WNT signalling; secreted signaling; KEGG: hsa04310; PMID 23209147
22. FZD1 (Frizzled-1): listed by Kirouac 2010 (via LIANA), NicheNet v1, NicheNet v2, OmniPath ligrecextra; predicted; stimulation
23. LRP6 (Low-density lipoprotein receptor-related protein 6): listed by ConnectomeDB2025, NicheNet v1, NicheNet v2; predicted; PMID 12900447, 33545636
24. FZD2 (Frizzled-2): listed by NicheNet v1, NicheNet v2; predicted
25. FZD3 (Frizzled-3): listed by NicheNet v1, NicheNet v2; predicted
26. FZD4 (Frizzled-4): listed by ConnectomeDB2025, NicheNet v2; PMID 28733458
27. FZD5 (Frizzled-5): listed by ConnectomeDB2025, NicheNet v2; PMID 28733458
28. SFRP1 (Secreted frizzled-related protein 1): listed by CellPhoneDB v5, NicheNet v1; Signaling by WNT inhibition; ligand-ligand; inhibitory; predicted; PMID 12775774
29. CER1 (Cerberus): listed by CellPhoneDB v5; Signaling by WNT inhibition; ligand-ligand; inhibitory; PMID 10067895
30. FRZB (Secreted frizzled-related protein 3): listed by CellPhoneDB v5; Signaling by WNT inhibition; ligand-ligand; inhibitory; PMID 12775774
31. FZD10 (Frizzled-10): listed by NicheNet v2
32. FZD6 (Frizzled-6): listed by NicheNet v2
33. FZD7 (Frizzled-7): listed by NicheNet v2
34. FZD8 (Frizzled-8): listed by NicheNet v2
35. FZD9 (Frizzled-9): listed by NicheNet v2
36. LRP5+FZD1: listed by CellPhoneDB v5; Signaling by WNT; ligand-receptor; PMID 24532711
37. LRP5+FZD10: listed by CellPhoneDB v5; Signaling by WNT; ligand-receptor; PMID 24532711
38. LRP5+FZD2: listed by CellPhoneDB v5; Signaling by WNT; ligand-receptor; PMID 24532711
39. LRP5+FZD3: listed by CellPhoneDB v5; Signaling by WNT; ligand-receptor; PMID 24532711
40. LRP5+FZD4: listed by CellPhoneDB v5; Signaling by WNT; ligand-receptor; PMID 24532711
41. LRP5+FZD5: listed by CellPhoneDB v5; Signaling by WNT; ligand-receptor; PMID 24532711
42. LRP5+FZD6: listed by CellPhoneDB v5; Signaling by WNT; ligand-receptor; PMID 24532711
43. LRP5+FZD7: listed by CellPhoneDB v5; Signaling by WNT; ligand-receptor; PMID 24532711
44. LRP5+FZD8: listed by CellPhoneDB v5; Signaling by WNT; ligand-receptor; PMID 24532711
45. LRP5+FZD9: listed by CellPhoneDB v5; Signaling by WNT; ligand-receptor; PMID 24532711
46. LRP6+FZD1: listed by CellPhoneDB v5; Signaling by WNT; ligand-receptor; PMID 24532711
47. LRP6+FZD10: listed by CellPhoneDB v5; Signaling by WNT; ligand-receptor; PMID 24532711
48. LRP6+FZD2: listed by CellPhoneDB v5; Signaling by WNT; ligand-receptor; PMID 24532711
49. LRP6+FZD3: listed by CellPhoneDB v5; Signaling by WNT; ligand-receptor; PMID 24532711
50. LRP6+FZD4: listed by CellPhoneDB v5; Signaling by WNT; ligand-receptor; PMID 24532711
51. LRP6+FZD5: listed by CellPhoneDB v5; Signaling by WNT; ligand-receptor; PMID 24532711
52. LRP6+FZD6: listed by CellPhoneDB v5; Signaling by WNT; ligand-receptor; PMID 24532711
53. LRP6+FZD7: listed by CellPhoneDB v5; Signaling by WNT; ligand-receptor; PMID 24532711
54. LRP6+FZD8: listed by CellPhoneDB v5; Signaling by WNT; ligand-receptor; PMID 24532711
55. LRP6+FZD9: listed by CellPhoneDB v5; Signaling by WNT; ligand-receptor; PMID 24532711
56. SFRP2 (Secreted frizzled-related protein 2): listed by CellPhoneDB v5; Signaling by WNT inhibition; ligand-ligand; inhibitory; PMID 12775774
57. SFRP4 (Secreted frizzled-related protein 4): listed by CellPhoneDB v5; Signaling by WNT inhibition; ligand-ligand; inhibitory; PMID 12775774
58. SFRP5 (Secreted frizzled-related protein 5): listed by CellPhoneDB v5; Signaling by WNT inhibition; ligand-ligand; inhibitory; PMID 12775774
59. WIF1 (Wnt inhibitory factor 1): listed by CellPhoneDB v5; Signaling by WNT inhibition; ligand-ligand; inhibitory; PMID 12775774

Ligand: WNT8B
Protein name: Protein Wnt-8b